Candidate Homo sapiens genes, from OCR of the figure and alias matching: ATM, SLC7A11, GPX4, CGAS, ACSL4, LPCAT3, POR

Caption: Role of ferroptosis in radiotherapy. Ionizing radiation can cause ferroptosis in several ways. DNA damage induced by ionizing radiation activates ATM and inhibits SLC7A11. DNA damage also activates the cGAS-STING signaling pathway and induces autophagy. Ionizing radiation induces ACSL4 expression and promotes the formation of lipid peroxidation substrates PUFA-PLs. Ionizing radiation causes ER stress, promotes p53 expression through PERK, and transcriptionally inhibits SLC7A11. Ionizing radiation also induces lipid peroxidation in adjacent cells through bystander effects by releasing RT-MPs and exosomes into the tumor microenvironment. ATM ataxia telangiectasia mutated protein, cGAS cyclic GMP–AMP synthase, STING stimulator of interferon genes protein, PERK PKR-like ER kinase, RT-MPs irradiated tumor cell-released microparticles
Paper: Ferroptosis: a novel regulated cell death participating in cellular stress response, radiotherapy, and immunotherapy. Xiaogang Zheng, et al. Exp Hematol Oncol. 2023;12:65. PMC10375783, F2
Pathway figure: Ferroptosis: a novel regulated cell death participating in cellular stress response, radiotherapy, and immunotherapy
